Organism: Klebsiella pneumoniae subsp. pneumoniae MGH 78578
Source: RegPrecise 3
Regulator type: Transcription factor
Regulation mode: repressor
Size: 12 genes in 2 operons
Method: comparative genomics reconstruction; positions are relative to the first gene's start codon

Regulated operons:
- paaA-paaB-paaC-paaD-paaE-paaF-paaG-paaH-paaI-paaJ-paaK. Sites: TGTTAC-(28)-GAATCA at -270 (score 6.5); TGATTC-(27)-GAATCA at -52 (score 8.4). Genes: paaA (KPN_01469): Phenylacetic acid degradation protein paaA; paaB (KPN_01470): Phenylacetic acid degradation protein paaB; paaC (KPN_01471): Phenylacetic acid degradation protein paaC; paaD (KPN_01472): Phenylacetic acid degradation protein paaD; paaE (KPN_01473): Probable phenylacetic acid degradation NADH oxidoreductase paaE (EC 1.-.-.-); paaF (KPN_01474): Probable enoyl-CoA hydratase paaF (EC 4.2.1.17); paaG (KPN_01475): Probable enoyl-CoA hydratase paaG (EC 4.2.1.17); paaH (KPN_01476): 3-hydroxyacyl-CoA dehydrogenase PaaH (EC 1.1.1.-); paaI (KPN_01477): Phenylacetic acid degradation protein paaI; paaJ (KPN_01478): Acetyl-CoA acetyltransferase (EC 2.3.1.9); Beta-ketoadipyl CoA thiolase (EC 2.3.1.-); paaK (KPN_01479): Phenylacetate-coenzyme A ligase (EC 6.2.1.30).
- paaZ. Sites: TGATTC-(27)-GAATCA at -273 (score 8.4); TGATTC-(28)-GTAACA at -56 (score 6.5). Genes: paaZ (KPN_01468): Aldehyde dehydrogenase (EC 1.2.1.3), PaaZ.

Regulon: PaaX regulon
Biological process: Phenylacetic acid degradation
Effector: Phenylacetyl-CoA
Regulator family: [Other]
Regulator locus tag: KPN_01480
Regulog: PaaX - Enterobacteriales
